Avermectin A2b aglycone
KEGG compound C11956

Properties:
Formula: C34H50O9
Exact mass: 602.3455
Mol weight: 602.75

Reactions:
Avermectin B2b aglycone + S-Adenosyl-L-methionine <=> Avermectin A2b aglycone + S-Adenosyl-L-homocysteine (R06478, EC 2.1.1.-)
Avermectin A2b aglycone + dTDP-L-oleandrose <=> Avermectin A2b monosaccharide + dTDP (R06494, EC 2.4.1.-)

Pathways:
Biosynthesis of 12-, 14- and 16-membered macrolides (map00522)

Classification:
Lipids > PK  Polyketides > PK04 Macrolides and lactone polyketides

Cross-references:
PubChem: 14117
ChEBI: 29532
NIKKAJI: J2.778.582D
